Ttr: innate immunity interactions
Curated in InnateDB. Organism: Mus musculus.

- Complex of 3 interactors (physical association; Ttr dna). unspecified method, PMID 9489767; chromatin immunoprecipitation assay, hepatoma cell line, PMID 14521963
- Hsf1 interacts with Ttr (physical association; Ttr dna). chromatin immunoprecipitation assay, neuron, hippocampus, PMID 24849358